Pathway figure: JNK1-dependent IL-17 and TGFB signaling
Paper: Chronic mucocutaneous candidiasis and connective tissue disorder in humans with impaired JNK1-dependent responses to IL-17A/F and TGF-β. Juan Li, et al. Sci Immunol. ;4(41):eaax7965. PMC7014825, F6
Candidate Homo sapiens genes, from OCR of the figure and alias matching: IL17RC, TGFBR1, TGFBR2, SMAD2, SMAD3, ATF2, SMAD4, IL6, CXCL1, IL11, FN1

Caption: The binding of IL-17A/F to the IL-17RA/IL-17RC receptor facilitates the recruitment of ACT1 to the receptor, which mediates the activation of JNK1, ERK, p38, and NF-κB (p65/p50) signaling, leading to the production of pro-inflammatory cytokines and chemokines (e.g. CXCL1, IL6). Similarly, TGF-β binds to its receptor (TGFBR1/TGFBR2), leading to the activation of JNK1, ERK, p38, and SMAD (SMAD2/3/4) signaling. This pathway ultimately results in the production of extracellular matrix proteins and regulators (e.g. FN1, IL11). The mutation (yellow star) in JNK1 impairs the JNK1-dependent activation of downstream AP-1 (c-Jun/ATF-2), thereby reducing the JNK1-dependent cellular responses to IL-17 and TGF-β.
